4-chlorocatechol
Rattus norvegicus, Comparative Toxicogenomics Database, MeSH C038861

Interactions in context:
- COMT protein results in increased methylation of 4-chlorocatechol (PMID 11160877)
